znf711 (ZFIN:ZDB-GENE-081107-49)
GO-CAM causal activity model. Organism: Danio rerio.

Other statements:
- znf711 (located in cytoplasm) [direct assay: PMID 19117036]
- znf711 (located in vitelline envelope) [direct assay: PMID 19117036]